Toxaphene
organism not stated, Comparative Toxicogenomics Database, MeSH D014112

Interactions in context:
- Toxaphene binds to and results in decreased activity of ESRRA protein (PMID 16515477)
